p38 subfamily
Class: enzyme

Members:
- mitogen-activated protein kinase 14: MAPK14 (mitogen-activated protein kinase 14)
- mitogen-activated protein kinase 11: MAPK11 (mitogen-activated protein kinase 11)
- mitogen-activated protein kinase 12: MAPK12 (mitogen-activated protein kinase 12)
- mitogen-activated protein kinase 13: MAPK13 (mitogen-activated protein kinase 13)